Utilization of glucomannan

Organism: Bacillus subtilis 168
Source: SubtiWiki functional category

Parent categories: Metabolism > Carbon metabolism > Utilization of specific carbon sources

Genes and their functions:
- gmuA (BSU_05820): glucomannan uptake and phosphorylation
   product: glucomannan-specific lichenan-specific PTS, EIIA component
- gmuB (BSU_05810): glucomannan uptake and phosphorylation
   product: glucomannan-specific lichenan-specific PTS, EIIB component
   reaction: D-cellobiose + Nπ-phospho-L-histidyl-[protein] => 6-phospho-β-D-glucosyl-(1→4)-D-glucose + L-histidyl-[protein] (according to UniProt)
- gmuC (BSU_05830): glucomannan uptake and phosphorylation
   product: glucomannan-specific lichenan-specific PTS, EIIC component
   localization: cell membrane (according to UniProt)
- gmuD (BSU_05840): glucomannan utilization
   product: phospho-beta-mannosidase
   reaction: 6-phospho-β-D-glucosyl-(1→4)-D-glucose + H2O => D-glucose + D-glucose 6-phosphate (according to UniProt)
- gmuE (BSU_05860): glucomannan utilization
   product: mannose kinase
   EC: 2.7.1.4
   reaction: ATP + D-fructose => ADP + D-fructose 6-phosphate + H+ (according to UniProt)
- gmuF (BSU_05870): glucomannan utilization
   product: mannose-6-P-isomerase
   reaction: D-mannose 6-phosphate => D-fructose 6-phosphate (according to UniProt)
- gmuG (BSU_05880): glucomannan utilization
   product: beta-1,4-mannanase
   EC: 3.2.1.78
   reaction: Random hydrolysis of (14)-beta-D-mannosidic linkages in mannans, galactomannans and glucomannans (according to UniProt)
   localization: extracellular (signal peptide) [PMID 18957862]
- gmuR (BSU_05850): regulation of glucomannan utilization
   product: transcriptional repressor (GntR family)
